noroxomaritidine synthase
Rhea reaction RHEA:51264

Enzyme classification: EC 1.14.19.50, noroxomaritidine synthase
Equation: 4'-O-methylnorbelladine + reduced [NADPH--hemoprotein reductase] + O2 = (10bS,4aR)-noroxomaritidine + oxidized [NADPH--hemoprotein reductase] + 2 H2O + H(+)
Left side:
- 4'-O-methylnorbelladine [4'-O-methylnorbelladine(1+)]: CHEBI:133993; formula C16H20NO3, charge 1; SMILES COc1ccc(C[NH2+]CCc2ccc(O)cc2)cc1O
- reduced [NADPH--hemoprotein reductase]: GENERIC:11964; reactive part FMNH2 (CHEBI:57618)
- O2 [dioxygen]: CHEBI:15379; formula O2, charge 0; SMILES O=O
Right side:
- (10bS,4aR)-noroxomaritidine [(4aR,10bS)-noroxomaritidine(1+)]: CHEBI:133996; formula C16H18NO3, charge 1; SMILES COc1cc2c(cc1O)C[NH+]1CC[C@]23C=CC(=O)C[C@@H]13
- oxidized [NADPH--hemoprotein reductase]: GENERIC:11965; reactive part FMN (CHEBI:58210)
- H(+) [hydron]: CHEBI:15378; formula H, charge 1; SMILES [H+]
- 2 x H2O [water]: CHEBI:15377; formula H2O, charge 0; SMILES O
Reaction SMILES (left to right): COC1=C(O)C=C(C[NH2+]CCC2=CC=C(O)C=C2)C=C1.CC1=C(C)C=C2C(=C1)NC1=C(NC(=O)NC1=O)N2C[C@H](O)[C@H](O)[C@H](O)COP(=O)([O-])[O-].O=O>>[H][C@@]12CC(=O)C=C[C@]13CC[NH+]2CC1=CC(O)=C(OC)C=C13.CC1=C(C)C=C2C(=C1)/N=C1/C(=O)[N-]C(=O)N=C1N2C[C@H](O)[C@H](O)[C@H](O)COP(=O)([O-])[O-].[H]O[H].[H]O[H].[H+]
Status: approved, chemically balanced.
Cross-references: MetaCyc RXN-18127; KEGG R11483

Enzymes curated in Swiss-Prot (5 proteins, 2 organisms):
- Narcissus aff. pseudonarcissus MK-2014 (Daffodil): Cyp96T1, Noroxomaritidine synthase (A0A140IL90; experimental; PMID:26941773); Cyp96T2, Noroxomaritidine synthase 2 (A0A140IL91; by similarity); Cyp96T3, Noroxomaritidine synthase 3 (A0A140IL92; by similarity)
- Narcissus pseudonarcissus (Daffodil): Cyp96T2, Noroxomaritidine synthase 2 (A0A2H5AIZ9; by similarity); Cyp96T1, Noroxomaritidine synthase 1 (A0A2H5AJ00; by similarity)

Literature: PMID:26941773
